MNXR171457: reaction in the MetaNetX namespace

Reaction: N(6),N(6),N(6)-trimethyl-L-lysyl(9)-[histone H3] + 2-oxoglutarate + O2 = N(6),N(6)-dimethyl-L-lysyl(9)-[histone H3] + formaldehyde + CO2 + succinate
Not balanced or not checked.
Compounds:
- N(6),N(6),N(6)-trimethyl-L-lysyl(9)-[histone H3] (MNXM1091100; rheaG:15538)
- 2-oxoglutarate (MNXM1368744; chebi:16810), C5H4O5, charge -2, SMILES O=C([O-])CCC(=O)C(=O)[O-]
- O2 (MNXM735438; chebi:15379), O2, charge 0, SMILES O=O
- N(6),N(6)-dimethyl-L-lysyl(9)-[histone H3] (MNXM1091103; rheaG:15541)
- formaldehyde (MNXM1364673; chebi:16842), CH2O, charge 0, SMILES [H]C([H])=O
- CO2 (MNXM13; chebi:16526), CO2, charge 0, SMILES O=C=O
- succinate (MNXM25; chebi:30031), C4H4O4, charge -2, SMILES O=C([O-])CCC(=O)[O-]

The same reaction in each source database:
- Rhea 60204: N(6),N(6),N(6)-trimethyl-L-lysyl(9)-[histone H3] + 2-oxoglutarate + O2 = N(6),N(6)-dimethyl-L-lysyl(9)-[histone H3] + formaldehyde + succinate + CO2
